MNXR117725: 3-ketosteroid 9alpha-monooxygenase

Reaction: 3-oxochol-4-en-22-oate (MNXM14613) + 2 a reduced ferredoxin [iron-sulfur] cluster (MNXM169) + 2 H(+) (MNXM1) + O2 (MNXM735438) = 9alpha-hydroxy-3-oxochol-4-en-22-oate (MNXM14614) + 2 an oxidized ferredoxin [iron-sulfur] cluster (MNXM178) + H2O (WATER)
Mass and charge balanced.
EC numbers: 1.14.15.30 (3-ketosteroid 9alpha-monooxygenase)

The same reaction in each source database:
- MetaCyc RXN-12740: 3-oxo-23,24-bisnorchol-4-en-22-oate + dioxygen + 2 a reduced ferredoxin [iron-sulfur] cluster + 2 H+ => 3-one-9-hydroxy-23,24-bisnorchol-4-en-22-oate + 2 an oxidized ferredoxin [iron-sulfur] cluster + H2O
